iEKO11_1354: tRNA Charging
Organism: Escherichia coli KO11FL
22 reactions and 23 genes.

1. Alanyl-tRNA synthetase (ALATRS), EC 6.1.1.7
   L-Alanine + ATP + TRNA(Ala) => L-Alanyl-tRNA(Ala) + AMP + Diphosphate  (cytosol)
   Genes: EKO11_1078
   MetaNetX MNXR95701

2. Aspartyl-tRNA synthetase (ASPTRS), EC 6.1.1.12, 6.1.1.23
   L-Aspartate + ATP + TRNA(Asp) => AMP + L-Aspartyl-tRNA(Asp) + Diphosphate  (cytosol)
   Genes: EKO11_1902
   KEGG R05577; MetaNetX MNXR96101

3. Arginyl-tRNA synthetase (ARGTRS), EC 6.1.1.19
   L-Arginine + ATP + TRNA(Arg) => AMP + L-Arginyl-tRNA(Arg) + Diphosphate  (cytosol)
   Genes: EKO11_1892
   KEGG R03646; MetaNetX MNXR95950

4. Asparaginyl-tRNA synthetase (ASNTRS), EC 6.1.1.22
   L-Asparagine + ATP + TRNA Asn => AMP + L-Asparaginyl-tRNA(Asn) + Diphosphate  (cytosol)
   Genes: EKO11_2900
   KEGG R03648; MetaNetX MNXR96064

5. Cysteinyl-tRNA synthetase (CYSTRS), EC 6.1.1.16, 6.1.1.15
   ATP + L-Cysteine + TRNA(Cys) => AMP + L-Cysteinyl-tRNA(Cys) + Diphosphate  (cytosol)
   Genes: EKO11_3321
   KEGG R03650; MetaNetX MNXR97018

6. Glutaminyl-tRNA synthetase (GLNTRS), EC 6.1.1.18
   ATP + L-Glutamine + TRNA(Gln) => AMP + L-Glutaminyl-tRNA(Gln) + Diphosphate  (cytosol)
   Genes: EKO11_3197
   KEGG R03652; MetaNetX MNXR100257

7. Glycyl-tRNA synthetase (GLYTRS), EC 6.1.1.14
   ATP + Glycine + TRNA(Gly) => AMP + Glycyl-tRNA(Gly) + Diphosphate  (cytosol)
   Genes: EKO11_0168 and EKO11_0167
   KEGG R03654; MetaNetX MNXR100365

8. Histidyl-tRNA synthetase (HISTRS), EC 6.1.1.21
   ATP + L-Histidine + TRNA(His) => AMP + L-Histidyl-tRNA(His) + Diphosphate  (cytosol)
   Genes: EKO11_1219
   KEGG R03655; MetaNetX MNXR100643

9. Isoleucyl-tRNA synthetase (ILETRS), EC 6.1.1.5
   ATP + L-Isoleucine + TRNA(Ile) => AMP + L-Isoleucyl-tRNA(Ile) + Diphosphate  (cytosol)
   Genes: EKO11_3887
   KEGG R03656; MetaNetX MNXR100820

10. Lysyl-tRNA synthetase (LYSTRS), EC 6.1.1.6
   ATP + L-Lysine + TRNA(Lys) => AMP + L-Lysine-tRNA (Lys) + Diphosphate  (cytosol)
   Genes: EKO11_0841
   KEGG R03658; MetaNetX MNXR101264

11. Leucyl-tRNA synthetase (LEUTRS), EC 6.1.1.4
   ATP + L-Leucine + TRNA(Leu) => AMP + L-Leucyl-tRNA(Leu) + Diphosphate  (cytosol)
   Genes: EKO11_3224
   KEGG R03657; MetaNetX MNXR101053

12. Methionyl-tRNA synthetase (METTRS), EC 6.1.1.10
   ATP + L-Methionine + TRNA(Met) => AMP + L-Methionyl-tRNA (Met) + Diphosphate  (cytosol)
   Genes: EKO11_1640
   KEGG R03659; MetaNetX MNXR101488

13. Methionyl-tRNA formyltransferase (FMETTRS), EC 2.1.2.9
   10-Formyltetrahydrofolate + L-Methionyl-tRNA (Met) => N-Formylmethionyl-tRNA + H+ + 5,6,7,8-Tetrahydrofolate  (cytosol)
   Genes: EKO11_0444
   KEGG R03940; MetaNetX MNXR99604

14. Phenylalanyl-tRNA synthetase (PHETRS), EC 6.1.1.20
   ATP + L-Phenylalanine + TRNA(Phe) => AMP + L-Phenylalanyl-tRNA(Phe) + Diphosphate  (cytosol)
   Genes: EKO11_2062 and EKO11_2061
   KEGG R03660; MetaNetX MNXR102634

15. Prolyl-tRNA synthetase (PROTRS), EC 6.1.1.15
   ATP + L-Proline + TRNA(Pro) => AMP + Diphosphate + L-Prolyl-tRNA(Pro)  (cytosol)
   Genes: EKO11_3723
   KEGG R03661; MetaNetX MNXR103208

16. Seryl-tRNA synthetase (SERTRS), EC 6.1.1.11
   ATP + L-Serine + TRNA(Ser) => AMP + Diphosphate + L-Seryl-tRNA(Ser)  (cytosol)
   Genes: EKO11_2944
   KEGG R03662; MetaNetX MNXR104350

17. Seryl-tRNA synthetase (selenocystein) (SERTRS2), EC 6.1.1.11
   ATP + L-Serine + TRNA(SeCys) => AMP + Diphosphate + L-Seryl-tRNA(Sec)  (cytosol)
   Genes: EKO11_2944
   MetaNetX MNXR104309

18. Selenocysteine synthase (SELCYSS), EC 2.9.1.1
   Selenophosphate + L-Seryl-tRNA(Sec) => H+ + Phosphate + L-Selenocysteinyl-tRNA(Sec)  (cytosol)
   Genes: EKO11_0134
   KEGG R08219; MetaNetX MNXR104314

19. Threonyl-tRNA synthetase (THRTRS), EC 6.1.1.3
   ATP + L-Threonine + TRNA(Thr) => AMP + Diphosphate + L-Threonyl-tRNA(Thr)  (cytosol)
   Genes: EKO11_2057
   KEGG R03663; MetaNetX MNXR104848

20. Tryptophanyl-tRNA synthetase (TRPTRS), EC 6.1.1.2
   ATP + TRNA(Trp) + L-Tryptophan => AMP + Diphosphate + L-Tryptophanyl-tRNA(Trp)  (cytosol)
   Genes: EKO11_0361
   KEGG R03664; MetaNetX MNXR104948

21. Tyrosyl-tRNA synthetase (TYRTRS), EC 6.1.1.1
   ATP + TRNA(Tyr) + L-Tyrosine => AMP + Diphosphate + L-Tyrosyl-tRNA(Tyr)  (cytosol)
   Genes: EKO11_2137
   KEGG R02918; MetaNetX MNXR105001

22. Valyl-tRNA synthetase (VALTRS), EC 6.1.1.9
   ATP + TRNA(Val) + L-Valine => AMP + Diphosphate + L-Valyl-tRNA(Val)  (cytosol)
   Genes: EKO11_4055
   KEGG R03665; MetaNetX MNXR105186